MNXR200552: reaction in the MetaNetX namespace

Reaction: a nucleotide [side 1] = a nucleotide [side 2]
Mass and charge balanced. Transport between compartments.
Compounds:
- a nucleotide (MNXM735413; metacycM:Nucleotides), C5H6O3*4, charge 0, SMILES [*]OC[C@H]1O[C@@H]([*])[C@H]([*])[C@@H]1O[*]

The same reaction in each source database:
- MetaCyc RXN0-7200: a nucleotide [inside] <=> a nucleotide [outside]
